Regulon: HrcA regulon
Organism: Chlamydophila pneumoniae AR39
Source: RegPrecise 3
Regulator type: Transcription factor
Regulation mode: repressor
Size: 5 genes in 2 operons
Method: comparative genomics reconstruction; positions are relative to the first gene's start codon
Biological process: Heat shock response
Effector: Heat shock
Regulator family: HrcA
Regulator locus tag: CP0253
Regulog: HrcA - Chlamydiales

Regulated operons:
- hcrA-grpE-dnaK. Site: TTAGCATTCATTCAATTCGAGTGCTAA at -33 (score 6.6). Genes: hcrA (CP0253): Heat shock response transcriptional regulator HrcA, HrcA family; grpE (CP0252): Heat shock protein GrpE; dnaK (CP0251): Chaperone protein DnaK.
- groS-groL. Site: TTAGCACTTAAAATTATTGAGTGCTAA at -113 (score 7.2). Genes: groS (CP0637): Heat shock protein 60 family co-chaperone GroES; groL (CP0638): Heat shock protein 60 family chaperone GroEL.
